Curated model of A. baumannii AYE (BioModels MODEL2406250007): Glycerolipid metabolism
Organism: Acinetobacter baumannii AYE
7 reactions and 10 genes.

- ATP + Glycerol -> ADP + Glycerol 3-phosphate + H+ in the cytosol. Glycerol kinase (EC 2.7.1.30), encoded by ABAYE_RS04620.
- Acetyl-CoA + Glycerol 3-phosphate -> 1-acyl-sn-glycerol 3-phosphate + CoA in the cytosol. G3PA, encoded by ABAYE_RS02500.
- Triacylglycerol -> 1,2-Diacyl-sn-glycerol (dihexadecanoyl, n-C16:0) + 0.041 Beta hydroxy dodecanoic acid + 0.015 Decanoic acid + 0.048 Dodecanoic acid + 0.017 Heptadecanoic acid + 0.016 Heptadecenoic acid + 0.281 Hexadecanoic acid + 0.192 Hexadecenoic acid + 0.008 Octadecanoic acid + 0.375 Octadecenoic acid + 0.003 Pentadecanoic acid + 0.003 Tetradecanoic acid in the cytosol. TRILIP, encoded by ABAYE_RS02155 or ABAYE_RS14020.
- 1,2-Diacyl-sn-glycerol (dihexadecanoyl, n-C16:0) -> Acylglycerol + 0.041 Beta hydroxy dodecanoic acid + 0.015 Decanoic acid + 0.048 Dodecanoic acid + 0.017 Heptadecanoic acid + 0.016 Heptadecenoic acid + 0.281 Hexadecanoic acid + 0.192 Hexadecenoic acid + 0.008 Octadecanoic acid + 0.375 Octadecenoic acid + 0.003 Pentadecanoic acid + 0.003 Tetradecanoic acid in the cytosol. DILIP, encoded by ABAYE_RS02155 or ABAYE_RS14020.
- CoA + Triacylglycerol -> 1,2-Diacyl-sn-glycerol (dihexadecanoyl, n-C16:0) + 0.041 Beta hydroxy dodecanoic acid + 0.015 Decanoic acid + 0.048 Dodecanoic acid + 0.017 Heptadecanoic acid + 0.016 Heptadecenoic acid + 0.281 Hexadecanoic acid + 0.192 Hexadecenoic acid + 0.008 Octadecanoic acid + 0.375 Octadecenoic acid + 0.003 Pentadecanoic acid + 0.003 Tetradecanoic acid in the cytosol. BIWLIP, encoded by ABAYE_RS04090.
- D-Glyceraldehyde + H2O + NAD+ <-> (R)-Glycerate + 2 H+ + NADH in the cytosol. D-Glyceraldehyde dehydrogenase (EC 1.2.1.3), encoded by ABAYE_RS05595 or ABAYE_RS07685 or ABAYE_RS11785 or ABAYE_RS14150.
- ATP + (R)-Glycerate <-> 3-Phospho-D-glycerate + ADP + H+ in the cytosol. Glycerate kinase (EC 2.7.1.31), encoded by ABAYE_RS04775.

Genes: ABAYE_RS04775, ABAYE_RS04620, ABAYE_RS02155, ABAYE_RS14020, ABAYE_RS04090, ABAYE_RS02500, ABAYE_RS05595, ABAYE_RS07685, ABAYE_RS11785, ABAYE_RS14150